# Yellow fever vaccine (USP)
KEGG drug D06347
Also called: YF-Vax (TN)

[Efficacy]
- Active immunization (yellow fever)

[Diseases]
- Yellow fever

[Interactions]
- Drug interaction

[Classification]
- Anatomical Therapeutic Chemical (ATC) classification > J ANTIINFECTIVES FOR SYSTEMIC USE > J07 VACCINES > J07B VIRAL VACCINES > J07BL Yellow fever vaccines > J07BL01 Yellow fever, live attenuated
- USP drug classification > Immunological Agents > Vaccines > Yellow Fever > Yellow Fever Vaccine
- Therapeutic category of drugs in Japan > 6  Agents against pathologic organisms and parasites > 63  Biological preparations > 631  Vaccines > 6313  Viral vaccines

[Comment]
- Therapeutic category: 6313
- ATC code: J07BL01
- Product: D06347<JP/US>

[Cross-references]
- PubChem: 47208004
